Automatic matches of the figure's words to Homo sapiens gene names (unchecked): JAK2, POMC, AGRP, NPY

Caption: . Proposed mechanism by which PEITC activates the leptin signaling pathway via inhibiting the cellular PTP1B to induce feeding suppression.
Paper: Phenethyl isothiocyanate activates leptin signaling and decreases food intake. Miho Yagi, et al. PLoS One. 2018;13(11):e0206748. PMC6211728, Fig 7
Pathway figure: Phenethyl isothiocyanate activates leptin signaling and decreases food intake
